Organism: Baumannia cicadellinicola subsp. Homalodisca coagulata

Sub-pathway: L-seryl-tRNA(Sec) from L-serine and tRNA(Sec)
Step 1 of 1: Serine--tRNA ligase, gene serS (BCI_0318), UniProt Q1LTE8, EC 6.1.1.11
  tRNA(Ser) + L-serine + ATP = L-seryl-tRNA(Ser) + AMP + diphosphate + H(+) [RHEA:12292]
  tRNA(Sec) + L-serine + ATP = L-seryl-tRNA(Sec) + AMP + diphosphate + H(+) [RHEA:42580]
  Location: Cytoplasm
  Function: Catalyzes the attachment of serine to tRNA(Ser). Is also able to aminoacylate tRNA(Sec) with serine, to form the misacylated tRNA L-seryl-tRNA(Sec), which will be further converted into selenocysteinyl-tRNA(Sec).
  Evidence for the pathway: by sequence model

Pathway: selenocysteinyl-tRNA(Sec) biosynthesis (aminoacyl-trna biosynthesis) in Baumannia cicadellinicola subsp. Homalodisca coagulata.
